A lipid-related gene of Macaca mulatta (LIPID MAPS Proteome Database).

GO function: 2-acylglycerol O-acyltransferase activity (IEA); diacylglycerol O-acyltransferase activity (IEA)
GO process: diacylglycerol biosynthetic process (IEA)
GO component: endoplasmic reticulum (IEA); membrane (IEA)
Domains: Diacylglycerol acyltransferase

The entry described above is MOGAT1, monoacylglycerol O-acyltransferase 1 (Macaca mulatta).